mouse Yy1,condensin immunoglobulin rearrangement
Organism: Mus musculus
Type: Gene Ontology causal activity model
Gene products: Ezh2, Ncaph, Smc2, Smc4, Yy1

Activities:
1. chromatin DNA binding, enabled by Ezh2 [direct assay: PMID 24137001]
   part of: immunoglobulin heavy chain V-D-J recombination (part of cell development (part of B cell differentiation; results in development of B cell); occurs in pro-B cell) [PMID 23531880]
2. chromatin binding, enabled by Yy1 [direct assay: PMID 24137001]
   part of: immunoglobulin heavy chain V-D-J recombination (part of cell development (part of B cell differentiation; results in development of B cell); occurs in pro-B cell) [PMID 23531880]
3. chromatin binding, enabled by condensin complex (made of Ncaph, Smc2, Smc4) [direct assay: PMID 23531880]
   part of: immunoglobulin heavy chain V-D-J recombination (part of cell development (part of B cell differentiation; results in development of B cell); occurs in pro-B cell) [PMID 23531880]